Equation: L-tryptophan + O2 = indole-3-acetamide + CO2 + H2O
Left side:
- L-tryptophan [L-tryptophan zwitterion]: CHEBI:57912; formula C11H12N2O2, charge 0; SMILES [NH3+][C@@H](Cc1c[nH]c2ccccc12)C(=O)[O-]
- O2 [dioxygen]: CHEBI:15379; formula O2, charge 0; SMILES O=O
Right side:
- indole-3-acetamide: CHEBI:16031; formula C10H10N2O, charge 0; SMILES NC(=O)Cc1c[nH]c2ccccc12
- CO2 [carbon dioxide]: CHEBI:16526; formula CO2, charge 0; SMILES O=C=O
- H2O [water]: CHEBI:15377; formula H2O, charge 0; SMILES O
Reaction SMILES (left to right): [NH3+][C@@H](CC1=CNC2=C1C=CC=C2)C(=O)[O-].O=O>>NC(=O)CC1=CNC2=CC=CC=C12.O=C=O.[H]O[H]
Status: approved, chemically balanced.

Enzymes curated in Swiss-Prot (7 proteins, 7 organisms):
- Pseudomonas savastanoi (Pseudomonas syringae pv. savastanoi): iaaM (P06617; experimental; PMID:23521653)
- Agrobacterium tumefaciens: tms1 (P0A3V3)
- Agrobacterium tumefaciens (strain Ach5): tms1 (P0A3V2)
- Gillisella ampelina (strain ATCC BAA-846 / DSM 112012 / S4) (Agrobacterium vitis): iaaM (Q04564)
- Gillisella vitis (Agrobacterium vitis): iaaM (P25017)
- Pantoea agglomerans pv. gypsophilae (Erwinia herbicola): iaaM (Q47861)
- Rhizobium rhizogenes (Agrobacterium rhizogenes): aux1 (Q09109)

Literature: PMID:23521653

Enzyme classification: EC 1.13.12.3, tryptophan 2-monooxygenase
Gene Ontology function: GO:0050361 tryptophan 2-monooxygenase activity
Cross-references: MetaCyc TRYPTOPHAN-2-MONOOXYGENASE-RXN; KEGG R00679
Rhea entry RHEA:16165.
